CLDN18 (claudin 18)
Signalling relations curated in SPIKE. Organism: Homo sapiens.

Upstream: MIR122 inhibits (-) CLDN18. Luciferase activity assay [Tsai 2009, PMID 19296470]